Exchange in Limosilactobacillus fermentum ATCC 14931
Subsystem of Koduru2022 - Lactobacillus fermentum ATCC 14931 (BioModels MODEL2210190004), a genome-scale metabolic model of Limosilactobacillus fermentum ATCC 14931. It holds 132 reactions.

- 1.075 CRB_LFE + 0.03247 DNA_LFE + 0.0002941 LTA_LFE + 1e-05 moldybdopterin guanine dinucleotide + 2.8339 PROT_LFE + 0.0015403 RNA_LFE + 27.2 ATP + 1e-05 Biotin + 1.8e-05 clpn_LFE + 0.0002 CoA + 27.2 H2O + 0.000164 lyspg_LFE + 0.0002 NAD+ + 0.25283 peptido_LFE + 0.000625 pg_LFE + 1e-06 Pyridoxal 5'-phosphate + 1e-05 5,6,7,8-Tetrahydrofolate + 1e-05 Thiamine diphosphate + 0.0002 Undecaprenyl diphosphate -> 27.2 ADP + 27.2 H+ + 27.2 Phosphate in the cytoplasm. biomass equation LPL specific, no gene assigned.
Boundary reactions, extracellular, leaves the system: (2-Aminoethyl)phosphonate; L-2-hydroxyisocaproate; 2-methyl butanoic acid; 2-Methylbutanal; 2-methylbutanol; 2-methylpropanoic acid; 2-methylpropanal; 2-methylpropanol; (R)-3-(4-Hydroxyphenyl)lactate; 3-methylbutanoic acid; 3-methylbutanal; 3-methylbutanol; 4-Aminobutanoate; Acetate; Acetaldehyde; N-Acetyl-D-galactosamine; N-Acetyl-D-glucosamine; (R)-Acetoin; (R,R)-2,3-Butanediol; Benzaldehyde; Choline; Citrate; CO2; Dihydroxyacetone; Diacetyl; Deoxyribose; Ethanol; Formate; L-Fucose; Galactitol; D-Gluconate; Glycine betaine; sn-Glycerol 3-phosphate; Glycolate; Histamine; imidazole lactate; Indolelactate; D-Lactate; L-Lactate; L-Malate; Maltodextrin; Melibiose; Mn2+; D-Mannitol; Sodium; Nitrite; O2; Phenylacetaldehyde; Phenylethyl alcohol; Phenyl lactate; Putrescine; Pyruvate; D-Sorbitol; Shikimate; Spermidine; Succinate; Trehalose; L-Arabinose; cellobiose; D-Fructose; D-Galactose; Glycerol; Lactose; Maltose; D-Mannose; D-Ribose; Sucrose; D-Xylose; 4-Aminobenzoate; Adenine; Cytosine; Deoxycytidine; Guanine; Hypoxanthine; Inosine; Orotate; Thymidine; Uracil; Xanthine; Raffinose; Magnesium; Propionate (n-C3:0); Chtn c; Hydrogen peroxide; Starch; Kestose (2 fru, 1 glc inulin-type fructo-oligosaccharide); D-Alanine; Methanethiol; Glycolaldehyde; Diphosphate; D-Serine; D-Aspartate; D-Glucosamine.
Boundary reactions, extracellular, both ways: H+; H2O; Ammonium; Nitrate; Phosphate; Sulfate; D-Glucose; L-Alanine; L-Arginine; L-Asparagine; L-Aspartate; L-Cysteine; L-Glutamine; L-Glutamate; Glycine; L-Histidine; L-Isoleucine; L-Leucine; L-Lysine; L-Methionine; L-Phenylalanine; L-Proline; L-Serine; L-Threonine; L-Tryptophan; L-Tyrosine; L-Valine; Biotin; Folate; Nicotinate; (R)-Pantothenate; Pyridoxamine; Pyridoxine; Riboflavin; Thiamin.
Boundary reactions, extracellular, closed by default: Methional; Phenol.
Boundary reactions, cytoplasm, leaves the system: 4,5-dihydroxy-2,3-pentanedione.